Organism: Escherichia coli K-12 MG1655
Source: RegulonDB 14.5
Regulator type: small RNA
Targets: 6 genes (1 activated, 5 repressed, 0 both)
Sequences: binding site in capitals, flanks in lower case

Regulated transcription units and genes:
- rpoS: rpoS, RNA polymerase sigma factor RpoS
    activator, site cttgcattttGAAATTCGTTACAAGGGGAAATCcgtaaacccg at -108.0 from the first gene; strong evidence (inferred from expression pattern; site mutation). PMID 20457943, 20683441, 34210798
- flhDC: flhD, DNA-binding transcriptional dual regulator FlhD; flhC, DNA-binding transcriptional dual regulator FlhC
    repressor, site ggggcttcccGGCGACATCACGGGGTGcggtgaaacc at -55.0 from the first gene; strong evidence (site mutation; inferred from mutant phenotype). PMID 22925049
- eptB: eptB, phosphoethanolamine transferase EptB
    repressor, site tgttatcaccTGTTTGTCCAGGGTTTgtttgcatga at -14.5 from the first gene; strong evidence (site mutation). PMID 23659637
- mutS: mutS, DNA mismatch repair protein MutS
    repressor, site caccccatttAATATCAGGGAaccggacata at -21.0 from the first gene; strong evidence (inferred from expression pattern; site mutation). PMID 28794186
- lrhA: lrhA, DNA-binding transcriptional dual regulator LrhA
    repressor, site tccggatgaaACTGCCAGGGAGGcacattacaa at -86.0 from the first gene; weak evidence (inferred by computational analysis; inferred from expression pattern; inferred from high throughput direct assay). PMID 37843988

Regulon: ArcZ regulon
Encoded by: arcZ
Also called: SraH; PsrA16; RyhA; ArcZ
